# Phthalate 3,4-cis-dihydrodiol + NAD+ <=> 3,4-Dihydroxyphthalate + NADH + H+
KEGG reaction R09228

[Equation]
Phthalate 3,4-cis-dihydrodiol + NAD+ <=> 3,4-Dihydroxyphthalate + NADH + H+

[Compounds]
NAD+ (C00003, C21H28N7O14P2)
NADH (C00004, C21H29N7O14P2)
H+ (C00080, H)
3,4-Dihydroxyphthalate (C03223, C8H6O6)
Phthalate 3,4-cis-dihydrodiol (C18314, C8H8O6)

[Substrate-product pairs]
NAD+ / NADH (RC00001)
3,4-Dihydroxyphthalate / Phthalate 3,4-cis-dihydrodiol (RC00534)

[Pathways]
Polycyclic aromatic hydrocarbon degradation (map00624)
Metabolic pathways (map01100)
Microbial metabolism in diverse environments (map01120)
Degradation of aromatic compounds (map01220)

[Modules]
Phthalate degradation, phthalate => protocatechuate (M00636)

[Enzymes]
(EC 1.3.1.-)

[Orthologs]
phthalate 3,4-cis-dihydrodiol dehydrogenase (phtB, K18255)

[Comment]
cis-3,4-dihydroxy-3,4-dihydrophthalate dehydrogenase
